MNXR191295: Lysoplasmalogen ethanolamine phosphohydrolase

Reaction: 1-(1-Alkenyl)-sn-glycerol (MNXM1107819) + phosphoethanolamine (MNXM187) = 1-(1-Alkenyl)-sn-glycero-3-phosphoethanolamine (MNXM730299) + H2O (WATER)
Not balanced or not checked.
Compounds:
- 1-(1-Alkenyl)-sn-glycerol (MNXM1107819; seedM:cpd14504), C5H9O3*, charge 0, SMILES [*]/C=C\OC[C@@H](O)CO
- phosphoethanolamine (MNXM187; chebi:58190), C2H7NO4P, charge -1, SMILES [NH3+]CCOP(=O)([O-])[O-]
- 1-(1-Alkenyl)-sn-glycero-3-phosphoethanolamine (MNXM730299; keggC:C04635), C7H15NO6P*, charge 0, SMILES [*]/C=C\OC[C@@H](O)COP(=O)(O)OCCN
- H2O (WATER; mnx:WATER), H2O, charge 0, SMILES [H]O[H]
EC numbers: 3.1.4.-

The same reaction in each source database:
- ModelSEED rxn07257 (Lysoplasmalogen ethanolamine phosphohydrolase; R07380): H2O + 1-Alkenylglycerophosphoethanolamine = H+ + Phosphoethanolamine + 1-(1-Alkenyl)-sn-glycerol
